EC 3.4.21.5: thrombin (BRENDA) (part 10 of 14)
Reaction: selective cleavage of Arg-/-Gly bonds in fibrinogen to form fibrin and release fibrinopeptides A and B

Function (continued):
- physiological function (thrombin induces the expression of oncostatin M via AP-1 activation in human monocyte-derived macrophages, peripheral blood monocytes, and human plaque macrophages up to 16.8fold after 24 h. Thrombin induces phosphorylation of ERK1/2 and p38 in monocyte-derived macrophages. A functional AP-1 site is required for oncostatin M promoter activation by thrombin); Homo sapiens [Kastl 2009]
- physiological function (thrombin is a key enzyme in the coagulation cascade. Proteolysis of prothrombin and thrombin generates antimicrobial activity); Homo sapiens [Papareddy 2010]
- physiological function (thrombin is involved in blood coagulation and wound healing, thrombin may be a potential regulator of early fracture healing, which results in accelerated bone healing and hypertrophic callus. Activation of PAR-1 by thrombin may be one key regulator of COX-2 expression immediately following injury. Thrombin exerts multiple effects upon osteoblasts including stimulating proliferation, and inhibiting osteoblast differentiation and apoptosis. The pro-inflammatory effects of thrombin are mediated through activation of endothelial cells, smooth muscle cells, and platelets as well as release of cellular mediators. Thrombin also induces brain inflammation by activating microglia); Homo sapiens [Pu 2009]
- physiological function (thrombin is regulated via the extended active site region and anion-binding exosites I and II. Protease-activated receptor 3 residues 44-56 and protease-activated receptor 1 residues 49-62 bind to thrombin anion-binding exosite I and exhibit long range effects over to anion-binding exosite II. Hirudin residues 54-65 focus more on anion-binding exosite I and do not transmit influences over to anion-binding exosite II. D-Phe-Pro-Arg-chloromethyl ketone inhibition at the thrombin active site leads to further local and long range consequences to thrombin-anion-binding exosite I ligand complexes with the autolysis loop often most affected); Homo sapiens [Malovichko 2013]
- physiological function (thrombin is the key terminal enzyme of coagulation, does also promote angiogenesis and stimulates tumor-platelet adhesion, adhesion to endothelium, tumor implantation, tumor cell growth and metastasis. Thrombin also exerts direct effects on cancer cells by activation of the cell cycle through downregulation of p27(Kip1) and induction of Skp2, and cyclins D and A. MicroRNA 222, which inhibits p27(Kip1), is upregulated by thrombin); Homo sapiens [Green 2010]
- physiological function (thrombin promotes the release of interleukin-8 from alveolar epithelial A549 cells via a mechanism partially involving activation of protease-activated receptor-1, maximal interleukin-8 release is observed in cells incubated with serum-free medium containing 25 nM thrombin (3.6fold increase compared to cells incubated with serum-free medium alone)); Homo sapiens [Yoshikawa 2010]
- physiological function (thrombin stimulates arginase I transcription activation and enzyme activity in rat aortic endothelial cells through activating protein-1 activation); Rattus norvegicus [Zhu 2010]
- physiological function (thrombin stimulates retinal pigment epithelium cell proliferation by promoting c-Fos-mediated cyclin D1 expression, thrombin induces the biphasic expression of c-Fos); Homo sapiens [Parrales 2010]
- physiological function (thrombin stimulation induces matrix metalloproteinase-9 secretion of monocytes dose- and time-dependently (0-8 units/ml thrombin), inhibition of thrombin-induced matrix metalloproteinase-9 secretion by either MEK inhibitor or p38 kinase inhibitor reveals that the thrombin effect is mediated by both ERK1/2 and p38 pathways); Homo sapiens [Chang 2009]
- physiological function (thrombin transiently inhibits adenylyl cyclase 6, the Ca2+-elevating agent thrombin increases endothelial permeability and decreases cAMP levels); Homo sapiens [Werthmann 2009]

Expression:
- down-regulated (activated protein C down-regulates thrombin formation through proteolytic inactivation of factor Va by cleavage at Arg506 and Arg306 and of factor VIIIa by cleavage at Arg336 and Arg562); Bos taurus [Nicolaes 2010]
- down-regulated (sucrose octasulfate suppresses ex vivo thrombin generation in human plasma both in an heparin cofactor II-dependent and -independent process, the latter possibly involving inhibition of prothrombin activation); Homo sapiens [Sarilla 2010]
- up-regulated (binding of immunoglobulin G to the Fc receptors of the thrombocytes is paralleled by increased synthesis of thrombin); Homo sapiens [Heil 2009]
- up-regulated (enhancement of thrombin-stimulated migration and gene expression by high glucose, which can be abolished by endogenous protease-activated receptor-4, PAR-4, knockdown); Homo sapiens [Dangwal 2011]
- up-regulated (oxidative stress or cell signaling perturbations lead to increased expression of thrombin mRNA in brain endothelial cells); Homo sapiens, Rattus norvegicus [Yin 2010]

Localisation:
- cell surface; Homo sapiens, Mus musculus [Bae 2007, Bah 2007]
- extracellular; Homo sapiens, Bos taurus [Lam 2007, Wu 2011, Choi 2011, Kerk 2010]
- extracellular (bound to fibrin or soluble); Homo sapiens [Weitz 2003]
- extracellular (plasma); Homo sapiens [Sekine 2002, de Bosch 2002, Maekawa 2000]
- intracellular; Homo sapiens [Kerk 2010]

Source tissue:
- craniocerebral trauma patients present a state of hypercoagulability at early stage and thrombin content is very high level at the site of injury; Homo sapiens [Pu 2009]
- the presence of thrombin induces a significant increase in matrix metalloprotease-9 activity and also increases its mRNA expression in primary astrocytes. Thrombin-induced matrix metalloprotease-9 production is inhibited by the selective inhibitor of protease-activated receptor PAR-1, SCH 79797 and by PDS98059; Rattus norvegicus [Choi 2008]
- A-549 cell; Homo sapiens [Lin 2011]
- aortic endothelial cell; Rattus norvegicus [Zhu 2010]
- blood; Homo sapiens [Lange 2000, Gianni 2007, Hu 2009a]
- blood plasma; Bos taurus, Homo sapiens [Isetti 2004, Aizawa 2008, Cheng 2010, Chung 2010, Maki 2010, Azizova 2009a, Dobrovolsky 2009, Azizova 2009b, Zhu 2009a, Zhu 2009b, Stangier 2009, Walfridsson 2010, Yoshikawa 2010, Lip 2009, Sarilla 2010, Werthmann 2009, Robert 2009, Christersson 2010, Osipov 2010, Kerk 2010]
- blood platelet (cell surface); Mus musculus [Bah 2007]
- blood platelet (exogenous oxidative stress, thrombin activation, progression of ageing and type 2 diabetes lead to protein carbonyls formation in platelets, and this modification can be attenuated by antioxidant enzymes); Homo sapiens, Rattus norvegicus, Mesocricetus auratus [Alexandru 2008]
- blood vessel wall (sections from Alzheimer's disease brains show reactivity to thrombin antibody in blood vessel walls but not in vessels from controls); Homo sapiens [Yin 2010]
- brain; Rattus norvegicus [Sugawara 2009]
- brain endothelium; Rattus norvegicus [Yin 2010]
- brain endothelium (brain endothelial cells can synthesize thrombin and thus be a source of this neurotoxin in Alzheimer's disease brains); Homo sapiens [Yin 2010]
- cerebrospinal fluid (high levels of thrombin are detected in cerebrospinal fluid obtained from Alzheimer's disease but not control patients); Homo sapiens [Yin 2010]
- commercial preparation; Homo sapiens, Bos taurus, Rattus norvegicus [Hayakawa 2000, Chambers 2000, Sadasivan 2000, Lopez 2003, Dullweber 2001, Backes 2000, Meh 2001, Buchanan 2001, Mourao 2001, Iyaguchi 2007, Mueller 2008, Wu 2011, Kawanami 2011, Parrales 2011, Hsu 2011, Kwong 2010, Liu 2010, Liu 2015, Newell-Caito 2012, Winquist 2013, Zhang 2014, Zavyalova 2015]
- commercial preparation (alpha-thrombin); Homo sapiens [Radau 2007]
- commercial preparation (lyophilized, recombinant); Homo sapiens [Koh 2011]
- dermal papilla (thrombin induces a phosphoinositide 3-kinase-Akt pathway-dependent acquisition of dermal-sheath-like properties by dermal papilla cells in vitro, involving increased proliferation rate, acquisition of myofibroblastic contractile properties and a decreased capacity to sustain growth and survival of keratinocytes. The thrombin inhibitor protease nexin 1 regulates all those effects in vitro. Control of thrombin signaling interferes with hair follicle dermal cells plasticity to regulate their function); Mus musculus [Feutz 2008]
- endothelial cell; Mus musculus [Delekta 2010]
- endothelial cell (vascular, cell surface); Homo sapiens [Bae 2007]
- epithelial cell; Homo sapiens, Bos taurus [Lin 2011]
- erythroleukemia cell; Homo sapiens [Brass 1992]
- hair follicle; Mus musculus [Feutz 2008]
- HPAEC cell (both thrombin and thrombin receptor agonist peptide enhance the permeability barrier of cells, both exhibit a potent barrier protective effect when cells are treated with inactive mutant S195A of protein C prior to stimulation. Thrombin exhibits a potent cytoprotective activity in the lipopolysaccharide-induced permeability and tumor necrosis factor alpha-induced apoptosis and adhesion assays in the protein C mutant S195A treated cells. Treatment with the cholesterol depleting molecule methyl-beta-cyclodextrin eliminates the protective effect); Homo sapiens [Bae 2008]
- HUVEC cell (both thrombin and thrombin receptor agonist peptides initiate proinflammatory responses in cells. The occupancy of endothelial protein C receptor by the inactive protein C mutant S195A switches the receptor PAR-1-dependent signaling specificity of thrombin leading to thrombin inhibition of the expression of cell surface adhesion molecules CCAM-I, ICAM-I and E-selectin as well as the binding of neutrophils to tumor necrosis factor alpha-activated endothelial cells. Both thrombin and thrombin receptor agonist peptides activate Rac I and inhibit the activation of RhoA and nuclear factor kappaB pathways in response to tumor necrosis factor alpha in cells pretreated with protein C mutant S195A); Homo sapiens [Bae 2009b]
- lens (human capsular bag model); Homo sapiens [James 2005]
- lung; Homo sapiens, Bos taurus [Lin 2011]
- lung fibroblast; Homo sapiens [Bogatkevich 2009]
- melanoma cell; Homo sapiens [Kerk 2010]
- microvessel (thrombin is highly expressed in microvessels from Alzheimer's disease brains but is not detectable in control vessels); Homo sapiens [Yin 2010]
- monocyte; Homo sapiens [Chang 2009]
- mononuclear cell; Homo sapiens [Smadja 2007]
- MV3 cell (a metastatic melanoma cell line); Homo sapiens [Kerk 2010]
- plasma; Homo sapiens, Salmo salar, Bos taurus [Sekine 2002, Maekawa 2000, Michaud 2002, Lam 2007, Smadja 2007, Rock 2007, Wu 2011, Choi 2011, Winquist 2013]
- plasma (extracellular, bound to fibrin or soluble); Homo sapiens [Weitz 2003]
- plasma (low levels of activated thrombin, overview); Homo sapiens [Stief 2006]
- plasma (platelet-poor); Homo sapiens [de Bosch 2002]
- retinal pigment epithelium; Rattus norvegicus [Parrales 2011]
- serum; Homo sapiens [Song 2009]
- smooth muscle; Homo sapiens [Fitzgibbon 2009]
- smooth muscle (primary culture of tracheal smooth muscle cell); Bos taurus [Walker 2005]
- smooth muscle cell (aortic); Rattus norvegicus [Rowe 2007]
- SVEC4-10 cell; Mus musculus [Delekta 2010]
- uterus; Homo sapiens [Fitzgibbon 2009]
- vascular endothelial cell; Homo sapiens [Kawanami 2011]
- vascular smooth muscle cell; Homo sapiens [Dangwal 2011, Burch 2010]
- venom; Deinagkistrodon acutus [Li 2018]
- WM-9 cell (a metastatic melanoma cell line); Homo sapiens [Kerk 2010]

References:
[Brass 1992] Brass, L.F.; Woolkalis, M.J. Dual regulation of cyclic AMP formation by thrombin in HEL cells, a leukaemic cell line with megakaryocytic properties (1992), Biochem. J., 281, 73-80.
[Hayakawa 2000] Hayakawa, Y.; Hayashi, T.; Lee, J.; Srisomporn, P.; Maeda, M.; Ozawa, T.; Sakuragawa, N. Inhibition of thrombin by sulfated polysaccharides isolated from green algae (2000), Biochim. Biophys. Acta, 1543, 86-94.
[Lange 2000] Lange, U.; Keilholz, W.; Schaub, G.A.; Landmann, H.; Markwardt, F.; Nowak, G. Biochemical characterization of a thrombin inhibitor from the bloodsucking bug Dipetalogaster maximus (2000), Haemostasis, 29, 204-211.
[Chambers 2000] Chambers, R.C.; Leoni, P.; Blanc-Brude, O.P.; Wembridge, D.E.; Laurent, G.J. Thrombin is a potent inducer of connective tissue growth factor production via proteolytic activation of protease-activated receptor-1 (2000), J. Biol. Chem., 275, 35584-35591.
[Sadasivan 2000] Sadasivan, C.; Yee, V.C. Interaction of the factor XIII activation peptide with alpha-thrombin. Crystal structure of its enzyme-substrate analog complex (2000), J. Biol. Chem., 275, 36942-36948.
[Lopez 2003] Lopez, M.; Mende, K.; Steinmetzer, T.; Nowak, G. Cloning, purification and biochemical characterization of dipetarudin, a new chimeric thrombin inhibitor (2003), J. Chromatogr. B, 786, 73-80.
[Dullweber 2001] Dullweber, F.; Stubbs, M.T.; Musil, D.; Sturzebecher, J.; Klebe, G. Factorising ligand affinity: a combined thermodynamic and crystallographic study of trypsin and thrombin inhibition (2001), J. Mol. Biol., 313, 593-614.
[Backes 2000] Backes, B.J.; Harris, J.L.; Leonetti, F.; Craik, C.S.; Ellman, J.A. Synthesis of positional-scanning libraries of fluorogenic peptide substrates to define the extended substrate specificity of plasmin and thrombin (2000), Nat. Biotechnol., 18, 187-193.
[Meh 2001] Meh, D.A.; Siebenlist, K.R.; Brennan, S.O.; Holyst, T.; Mosesson, M.W. The amino acid sequence in fibrin responsible for high affinity thrombin binding (2001), Thromb. Haemost., 85, 470-474.
[Buchanan 2001] Buchanan, M.R.; Maclean, G.A.; Brister, S.J. Selective and sustained inhibition of surface-bound thrombin activity by intimatan/heparin cofactor II and its relevance to assessing systemic anticoagulation in vivo, ex vivo and in vitro (2001), Thromb. Haemost., 86, 909-913.
[Sekine 2002] Sekine, O.; Sugo, T.; Ebisawa, K.; Umeyama, H.; Iwahana, H.; Ruiz-Saez, A.; de Bosch, N.; Matsudai, M. Substitution of Gly-548 to Ala in the substrate binding pocket of prothrombin Perija leads to the loss of thrombin proteolytic activity (2002), Thromb. Haemost., 87, 282-287.
[de Bosch 2002] de Bosch, N.B.; Mosesson, M.W.; Ruiz-Saez, A.; Echenagucia, M.; Rodriguez-Lemoin, A. Inhibition of thrombin generation in plasma by fibrin formation (antithrombin I) (2002), Thromb. Haemost., 88, 253-258.
[Maekawa 2000] Maekawa, H.; Sato, H.; Tollefsen, D.M. Thrombin inhibition by HCII in the presence of elastase-cleaved HCII and thrombin-HCII complex (2000), Thromb. Res., 100, 443-451.
[Mourao 2001] Mourao, P.A.; Boisson-Vidal, C.; Tapon-Bretaudiere, J.; Drouet, B.; Bros, A.; Fischer, A. Inactivation of thrombin by a fucosylated chondroitin sulfate from echinoderm (2001), Thromb. Res., 102, 167-176.
[Michaud 2002] Michaud, S.E.; Wang, L.Z.; Korde, N.; Bucki, R.; Randhawa, P.K.; Pastore, J.J.; Falet, H.; Hoffmeister, K.; Kuuse, R.; Uibo, R.; Herod, J.; Sawyer, E.; Janmey, P.A. Purification of salmon thrombin and its potential as an alternative to mammalian thrombins in fibrin sealants (2002), Thromb. Res., 107, 245-254.
[Weitz 2003] Weitz, J.I. A novel approach to thrombin inhibition (2003), Thromb. Res., 109 Suppl 1, S17-22.
[Walker 2005] Walker, T.R.; Cadwallader, K.A.; MacKinnon, A.; Chilvers, E.R. Thrombin induces DNA synthesis and phosphoinositide hydrolysis in airway smooth muscle by activation of distinct receptors (2005), Biochem. Pharmacol., 70, 959-967.
[Isetti 2004] Isetti, G.; Maurer, M.C. Thrombin activity is unaltered by N-terminal truncation of factor XIII activation peptides (2004), Biochemistry, 43, 4150-4159.
[James 2005] James, C.; Collison, D.J.; Duncan, G. Characterization and functional activity of thrombin receptors in the human lens (2005), Invest. Ophthalmol. Vis. Sci., 46, 925-932.
[Lam 2007] Lam, J.K.; Chion, C.K.; Zanardelli, S.; Lane, D.A.; Crawley, J.T. Further characterization of ADAMTS-13 inactivation by thrombin (2007), J. Thromb. Haemost., 5, 1010-1018.
[Rowe 2007] Rowe, S.L.; Lee, S.; Stegemann, J.P. Influence of thrombin concentration on the mechanical and morphological properties of cell-seeded fibrin hydrogels (2007), Acta Biomater., 3, 59-67.
[Gianni 2007] Gianni, S.; Ivarsson, Y.; Bah, A.; Bush-Pelc, L.A.; Di Cera, E. Mechanism of Na+ binding to thrombin resolved by ultra-rapid kinetics (2007), Biophys. Chem., 131, 111-114.
[Bae 2007] Bae, J.S.; Yang, L.; Manithody, C.; Rezaie, A.R. The ligand occupancy of endothelial protein C receptor switches the protease-activated receptor 1-dependent signaling specificity of thrombin from a permeability-enhancing to a barrier-protective response in endothelial cells (2007), Blood, 110, 3909-3916.
[Stief 2006] Stief, T.W. Specific determination of plasmatic thrombin activity (2006), Clin. Appl. Thromb. Hemost., 12, 324-329.
[Smadja 2007] Smadja, D.M.; Basire, A.; Amelot, A.; Conte, A.; Bieche, I.; Le Bonniec, B.F.; Aiach, M.; Gaussem, P. Thrombin bound to a fibrin clot confers angiogenic and hemostatic properties on endothelial progenitor cells (2007), J. Cell. Mol. Med., 12, 975-986.
[Radau 2007] Radau, G.; Fokkens, J. Design and X-ray crystal structures of human thrombin with synthetic cyanopeptide-analogues (2007), Pharmazie, 62, 83-88.
[Bah 2007] Bah, A.; Chen, Z.; Bush-Pelc, L.A.; Mathews, F.S.; Di Cera, E. Crystal structures of murine thrombin in complex with the extracellular fragments of murine protease-activated receptors PAR3 and PAR4 (2007), Proc. Natl. Acad. Sci. USA, 104, 11603-11608.
[Iyaguchi 2007] Iyaguchi, D.; Yao, M.; Watanabe, N.; Tanaka, I.; Toyota, E. Crystallization and preliminary x-ray studies of the unliganded wild-type bovine thrombin (2007), Protein Pept. Lett., 14, 923-924.
[Rock 2007] Rock, G.; Neurath, D.; Semple, E.; Harvey, M.; Freedman, M. Preparation and characterization of human thrombin for use in a fibrin glue (2007), Transfus. Med., 17, 187-191.
[Hu 2009a] Hu, J.; Zheng, P.C.; Jiang, J.H.; Shen, G.L.; Yu, R.Q.; Liu, G.K. Electrostatic interaction based approach to thrombin detection by surface-enhanced Raman spectroscopy (2009), Anal. Chem., 81, 87-93.
[Choi 2008] Choi, M.S.; Kim, Y.E.; Lee, W.J.; Choi, J.W.; Park, G.H.; Kim, S.D.; Jeon, S.J.; Go, H.S.; Shin, S.M.; Kim, W.K.; Shin, C.Y.; Ko, K.H. Activation of protease-activated receptor1 mediates induction of matrix metalloproteinase-9 by thrombin in rat primary astrocytes (2008), Brain Res. Bull., 76, 368-375.
[Alexandru 2008] Alexandru, N.; Constantin, A.; Popov, D. Carbonylation of platelet proteins occurs as consequence of oxidative stress and thrombin activation, and is stimulated by ageing and type 2 diabetes (2008), Clin. Chem. Lab. Med., 46, 528-536.
[Feutz 2008] Feutz, A.C.; Barrandon, Y.; Monard, D. Control of thrombin signaling through PI3K is a mechanism underlying plasticity between hair follicle dermal sheath and papilla cells (2008), J. Cell Sci., 121, 1435-1443.
[Song 2009] Song, M.; Zhang, Y.; Li, T.; Wang, Z.; Yin, J.; Wang, H. Highly sensitive detection of human thrombin in serum by affinity capillary electrophoresis/laser-induced fluorescence polarization using aptamers as probes (2009), J. Chromatogr. A, 1216, 873-878.
[Mueller 2008] Mueller, J.; Freitag, D.; Mayer, G.; Poetzsch, B. Anticoagulant characteristics of HD1-22, a bivalent aptamer that specifically inhibits thrombin and prothrombinase (2008), J. Thromb. Haemost., 6, 2105-2112.
[Fitzgibbon 2009] Fitzgibbon, J.; Morrison, J.J.; Smith, T.J.; OBrien, M. Modulation of human uterine smooth muscle cell collagen contractility by thrombin, Y-27632, TNF alpha and indomethacin (2009), Reprod. Biol. Endocrinol., 7, 2-2.
[Sugawara 2009] Sugawara, T.; Jadhav, V.; Ayer, R.; Chen, W.; Suzuki, H.; Zhang, J.H. Thrombin inhibition by argatroban ameliorates early brain injury and improves neurological outcomes after experimental subarachnoid hemorrhage in rats (2009), Stroke, 40, 1530-1532.
[Bae 2008] Bae, J.S.; Rezaie, A.R. Protease activated receptor 1 (PAR-1) activation by thrombin is protective in human pulmonary artery endothelial cells if endothelial protein C receptor is occupied by its natural ligand (2008), Thromb. Haemost., 100, 101-109.
[Bae 2009b] Bae, J.S.; Rezaie, A.R. Thrombin inhibits nuclear factor kappaB and RhoA pathways in cytokine-stimulated vascular endothelial cells when EPCR is occupied by protein C (2009), Thromb. Haemost., 101, 513-520.
[Aizawa 2008] Aizawa, P.; Winge, S.; Karlsson, G. Large-scale preparation of thrombin from human plasma (2008), Thromb. Res., 122, 560-567.
[Parrales 2010] Parrales, A.; Palma-Nicolas, J.P.; Lopez, E.; Lopez-Colome, A.M. Thrombin stimulates RPE cell proliferation by promoting c-Fos-mediated cyclin D1 expression (2010), J. Cell. Physiol., 222, 302-312.
[Yin 2010] Yin, X.; Wright, J.; Wall, T.; Grammas, P. Brain endothelial cells synthesize neurotoxic thrombin in Alzheimers disease (2010), Am. J. Pathol., 176, 1600-1606.
[Zhu 2010] Zhu, W.; Chandrasekharan, U.M.; Bandyopadhyay, S.; Morris, S.M.; DiCorleto, P.E.; Kashyap, V.S. Thrombin induces endothelial arginase through AP-1 activation (2010), Am. J. Physiol. Cell Physiol., 298, C952-C960.
[Heil 2009] Heil, S. [Heparin-induced thrombocytopenia type II with thrombosis in an intensive care patient: therapy management using the direct thrombin inhibitor argatroban] (2009), Anaesthesist, 58, 1119-1122.
[Bogatkevich 2009] Bogatkevich, G.S.; Ludwicka-Bradley, A.; Silver, R.M. Dabigatran, a direct thrombin inhibitor, demonstrates antifibrotic effects on lung fibroblasts (2009), Arthritis Rheum., 60, 3455-3464.
[Chang 2009] Chang, C.J.; Hsu, L.A.; Ko, Y.H.; Chen, P.L.; Chuang, Y.T.; Lin, C.Y.; Liao, C.H.; Pang, J.H. Thrombin regulates matrix metalloproteinase-9 expression in human monocytes (2009), Biochem. Biophys. Res. Commun., 385, 241-246.
[Cheng 2010] Cheng, D.C.; Zhong, G.C.; Su, J.X.; Liu, Y.H.; Li, Y.; Wang, J.Y.; Hattori, T.; Ling, H.; Zhang, F.M. A sensitive HIV-1 envelope induced fusion assay identifies fusion enhancement of thrombin (2010), Biochem. Biophys. Res. Commun., 391, 1780-1784.
[Chung 2010] Chung, S.W.; Park, J.W.; Lee, S.A.; Eo, S.K.; Kim, K. Thrombin promotes proinflammatory phenotype in human vascular smooth muscle cell (2010), Biochem. Biophys. Res. Commun., 396, 748-754.
[Pu 2009] Pu, J.; Yang, T. Thrombin: A potential regulator between head injury and enhanced osteogenesis (2009), Biosci. Hypotheses, 2, 326-328.
[Kastl 2009] Kastl, S.P.; Speidl, W.S.; Katsaros, K.M.; Kaun, C.; Rega, G.; Assadian, A.; Hagmueller, G.W.; Hoeth, M.; de Martin, R.; Ma, Y.; Maurer, G.; Huber, K.; Wojta, J. Thrombin induces the expression of oncostatin M via AP-1 activation in human macrophages: a link between coagulation and inflammation (2009), Blood, 114, 2812-2818.
[Maki 2010] Maki, J.; Hirano, M.; Hoka, S.; Kanaide, H.; Hirano, K. Thrombin activation of proteinase-activated receptor 1 potentiates the myofilament Ca2+ sensitivity and induces vasoconstriction in porcine pulmonary arteries (2010), Br. J. Pharmacol., 159, 919-927.
[Azizova 2009a] Azizova, O.A.; Piryazev, A.P.; Aseychev, A.V.; Shvachko, A.G. Oxidative modification of fibrinogen inhibits its transformation into fibrin under the effect of thrombin (2009), Bull. Exp. Biol. Med., 147, 201-203.
[Dobrovolsky 2009] Dobrovolsky, A.B.; Titaeva, E.V.; Khaspekova, S.G.; Spiridonova, V.A.; Kopylov, A.M.; Mazurov, A.V. Inhibition of thrombin activity with DNA-aptamers (2009), Bull. Exp. Biol. Med., 148, 33-36.
[Azizova 2009b] Azizova, O.A.; Shvachko, A.G.; Aseichev, A.V. Effect of iron ions on functional activity of thrombin (2009), Bull. Exp. Biol. Med., 148, 776-779.
[Green 2010] Green, D.; Karpatkin, S. Role of thrombin as a tumor growth factor (2010), Cell Cycle, 9, 656-661.
[Zhu 2009a] Zhu, H.; Hoppensteadt, D.; Adiguzel, C.; Bick, R.L.; Fareed, J. Comparison of immunogenic potentials of bovine thrombin preparations (2009), Clin. Appl. Thromb. Hemost., 15, 41-49.
[Zhu 2009b] Zhu, H.; Hoppensteadt, D.; Iqbal, O.; Litinas, E.; Adiguzel, C.; Fareed, J. Relative purity of different bovine thrombin preparations (2009), Clin. Appl. Thromb. Hemost., 15, 681-688.
[Stangier 2009] Stangier, J.; Clemens, A. Pharmacology, pharmacokinetics, and pharmacodynamics of dabigatran etexilate, an oral direct thrombin inhibitor (2009), Clin. Appl. Thromb. Hemost., 15, 9S-16S.
[Walfridsson 2010] Walfridsson, H.; Johansson, B.; Englund, A.; Kennebaeck, G.; Schwieler, J.; Kongstad, O.; Wahlander, K.; Malm, A.R.; Edvardsson, N. Effects of AZD0837, a novel direct thrombin inhibitor, on the electrophysiological properties of the human heart: a randomized, double-blind, parallel-group, placebo-controlled study (2010), Clin. Drug Investig., 30, 461-471.
[Yoshikawa 2010] Yoshikawa, Y.; Hirayasu, H.; Tsuzuki, S.; Fushiki, T. Granzyme A and thrombin differentially promote the release of interleukin-8 from alveolar epithelial A549 cells (2010), Cytotechnology, 62, 325-332.
[Lip 2009] Lip, G.Y.; Rasmussen, L.H.; Olsson, S.B.; Jensen, E.C.; Persson, A.L.; Eriksson, U.; Wahlander, K.F.; Wahlander, K.F. Oral direct thrombin inhibitor AZD0837 for the prevention of stroke and systemic embolism in patients with non-valvular atrial fibrillation: a randomized dose-guiding, safety, and tolerability study of four doses of AZD0837 vs. vitamin K antagonists (2009), Eur. Heart J., 30, 2897-2907.
[Sarilla 2010] Sarilla, S.; Habib, S.Y.; Kravtsov, D.V.; Matafonov, A.; Gailani, D.; Verhamme, I.M. Sucrose octasulfate selectively accelerates thrombin inactivation by heparin cofactor II (2010), J. Biol. Chem., 285, 8278-8289.
[Nicolaes 2010] Nicolaes, G.A.; Bock, P.E.; Segers, K.; Wildhagen, K.C.; Dahlback, B.; Rosing, J. Inhibition of thrombin formation by active site Ser360 to Ala-substituted activated protein C (2010), J. Biol. Chem., 30, 22890-22900.
[Werthmann 2009] Werthmann, R.C.; von Hayn, K.; Nikolaev, V.O.; Lohse, M.J.; Buenemann, M. Real-time monitoring of cAMP levels in living endothelial cells: thrombin transiently inhibits adenylyl cyclase 6 (2009), J. Physiol., 587, 4091-4104.
[Robert 2009] Robert, S.; Ghiotto, J.; Pirotte, B.; David, J.L.; Masereel, B.; Pochet, L.; Dogne, J.M. Is thrombin generation the new rapid, reliable and relevant pharmacological tool for the development of anticoagulant drugs? (2009), Pharmacol. Res., 59, 160-166.
[Papareddy 2010] Papareddy, P.; Rydengard, V.; Pasupuleti, M.; Walse, B.; Moergelin, M.; Chalupka, A.; Malmsten, M.; Schmidtchen, A. Proteolysis of human thrombin generates novel host defense peptides (2010), PLoS Pathog., 6, e1000857.
[Christersson 2010] Christersson, C.; Johnell, M.; Siegbahn, A. The influence of direct thrombin inhibitors on the formation of platelet-leukocyte aggregates and tissue factor expression (2010), Thromb. Res., 126, e327-e333.
[Osipov 2010] Osipov, A.V.; Filkin, S.Y.; Makarova, Y.V.; Tsetlin, V.I.; Utkin, Y.N. A new type of thrombin inhibitor, noncytotoxic phospholipase A2, from the Naja haje cobra venom (2010), Toxicon, 55, 186-194.
[Wu 2011] Wu, G.; Deng, X.; Li, X.; Wang, X.; Wang, S.; Xu, H. Application of immobilized thrombin for production of S-thanatin expressed in Escherichia coli (2011), Appl. Microbiol. Biotechnol., 92, 85-93.
[Dangwal 2011] Dangwal, S.; Rauch, B.H.; Gensch, T.; Dai, L.; Bretschneider, E.; Vogelaar, C.F.; Schroer, K.; Rosenkranz, A.C. High glucose enhances thrombin responses via protease-activated receptor-4 in human vascular smooth muscle cells (2011), Arterioscler. Thromb. Vasc. Biol., 31, 624-633.
[Kawanami 2011] Kawanami, D.; Matoba, K.; Kanazawa, Y.; Ishizawa, S.; Yokota, T.; Utsunomiya, K. Thrombin induces MCP-1 expression through Rho-kinase and subsequent p38MAPK/NF-kappaB signaling pathway activation in vascular endothelial cells (2011), Biochem. Biophys. Res. Commun., 411, 798-803.
[Parrales 2011] Parrales, A.; Lopez, E.; Lopez-Colome, A.M. Thrombin activation of PI3K/PDK1/Akt signaling promotes cyclin D1 upregulation and RPE cell proliferation (2011), Biochim. Biophys. Acta, 1813, 1758-1766.
[Choi 2011] Choi, S.H.; Smith, S.A.; Morrissey, J.H. Polyphosphate is a cofactor for the activation of factor XI by thrombin (2011), Blood, 118, 6963-6970.
[Hsu 2011] Hsu, C.L.; Chang, H.T.; Chen, C.T.; Wei, S.C.; Shiang, Y.C.; Huang, C.C. Highly efficient control of thrombin activity by multivalent nanoparticles (2011), Chemistry, 17, 10994-11000.
[Burch 2010] Burch, M.L.; Ballinger, M.L.; Yang, S.N.; Getachew, R.; Itman, C.; Loveland, K.; Osman, N.; Little, P.J. Thrombin stimulation of proteoglycan synthesis in vascular smooth muscle is mediated by protease-activated receptor-1 transactivation of the transforming growth factor beta type I receptor (2010), J. Biol. Chem., 285, 26798-26805.
[Delekta 2010] Delekta, P.C.; Apel, I.J.; Gu, S.; Siu, K.; Hattori, Y.; McAllister-Lucas, L.M.; Lucas, P.C. Thrombin-dependent NF-kappaB activation and monocyte/endothelial adhesion are mediated by the CARMA3/Bcl10/MALT1 signalosome (2010), J. Biol. Chem., 285, 41432-41442.
[Lin 2011] Lin, C.H.; Cheng, H.W.; Ma, H.P.; Wu, C.H.; Hong, C.Y.; Chen, B.C. Thrombin induces NF-kappaB activation and IL-8/CXCL8 expression in lung epithelial cells by a Rac1-dependent PI3K/Akt pathway (2011), J. Biol. Chem., 286, 10483-10494.
[Kerk 2010] Kerk, N.; Strozyk, E.A.; Poeppelmann, B.; Schneider, S.W. The mechanism of melanoma-associated thrombin activity and von Willebrand factor release from endothelial cells (2010), J. Invest. Dermatol., 130, 2259-2268.
[Kwong 2010] Kwong, K.; Nassenstein, C.; de Garavilla, L.; Meeker, S.; Undem, B.J. Thrombin and trypsin directly activate vagal C-fibres in mouse lung via protease-activated receptor-1 (2010), J. Physiol., 588, 1171-1177.
[Koh 2011] Koh, C.Y.; Kumar, S.; Kazimirova, M.; Nuttall, P.A.; Radhakrishnan, U.P.; Kim, S.; Jagadeeswaran, P.; Imamura, T.; Mizuguchi, J.; Iwanaga, S.; Swaminathan, K.; Kini, R.M. Crystal structure of thrombin in complex with s-variegin: insights of a novel mechanism of inhibition and design of tunable thrombin inhibitors (2011), PLoS ONE, 6, e26367.
[Liu 2010] Liu, L.; Ma, H.; Yang, N.; Tang, Y.; Guo, J.; Tao, W.; Duan, J. A series of natural flavonoids as thrombin inhibitors: structure-activity relationships (2010), Thromb. Res., 126, e365-e378.
[Liu 2015] Liu, Y.; Liu, N.; Ma, X.; Li, X.; Ma, J.; Li, Y.; Zhou, Z.; Gao, Z. Highly specific detection of thrombin using an aptamer-based suspension array and the interaction analysis via microscale thermophoresis (2015), Analyst, 140, 2762.
[Newell-Caito 2012] Newell-Caito, J.L.; Griffiths, A.E.; Fay, P.J. P3-P3' residues flanking scissile bonds in factor VIII modulate rates of substrate cleavage and procofactor activation by thrombin (2012), Biochemistry, 51, 3451-3459.
[Winquist 2013] Winquist, J.; Geschwindner, S.; Xue, Y.; Gustavsson, L.; Musil, D.; Deinum, J.; Danielson, U.H. Identification of structural-kinetic and structural-thermodynamic relationships for thrombin inhibitors (2013), Biochemistry, 52, 613-626.
[Zhang 2014] Zhang, Y.; Li, X.; Zou, R.; Xue, Y.; Lou, X.; He, M. Bovine thrombin enhances the efficiency and specificity of polymerase chain reaction (2014), Biotechniques, 57, 289-294.
[Malovichko 2013] Malovichko, M.; Sabo, T.; Maurer, M. Ligand binding to anion-binding exosites regulates conformational properties of thrombin (2013), J. Biol. Chem., 288, 8667-8678.
[Zavyalova 2015] Zavyalova, E.; Kopylov, A. Multiple inhibitory kinetics reveal an allosteric interplay among thrombin functional sites (2015), Thromb. Res., 135, 212-216.
[Li 2018] Li, A.; Zhang, C.; Wang, J.; Wang, J.; Jiang, H.; Li, J.; Ma, X.; Zhang, W.; Lu, Y. Cloning, expression, purification and bioactivity evaluation of a thrombin-like enzyme from Deinagkistrodon acutus venom gland library (2018), Biotechnol. Lett., 40, 93-102 .